Pathway figure: Berberine on diseases by regulating intestinal flora
Paper: Effects of Berberine on the Gastrointestinal Microbiota. Lichao Zhang, et al. Front Cell Infect Microbiol. 2020;10:588517. PMC7933196, F1
Possible Homo sapiens genes, matched automatically to the figure's text: TLR4, MYD88, CD36, CD14

Caption: Effects of berberine on diseases by regulating intestinal flora. 1. Berberine can activate TLR4/MyD88/NF-κB signal pathway to play an anti-inflammatory role, and increase the populations of Bacteroidetes, Clostridia, Lactobacillales, Prevotellaceae, Alloprevotella, Butyricimonas, Coprococcus, Ruminococcus, Lactobacillus, Akkermansia, Verrucomicrobia, reduce the populations of Bacteroidales, Lachnospiraceae, Rikenellaceae, Desulfovibrio, Streptococcaceae, Clostridiaceae, Prevotella, Proteus, Saccharibacteria, Deferribacteres, Actinobacteria, which affect the development of diabetes. 2. Berberine affects liver diseases by regulating FXR and NF-κB signaling pathways through intestinal flora. 3. Berberine down-regulate F:B (Firmicutes : Bacteroidetes) and up-regulate SCFA-producing bacteria Allobaculum, Bacteroides, Blautia, Butyricicoccus, Phascolarctobacterium, A. muciniphila and GLP-1R in obesity. 4. Berberine regulates hyperlipidemia by reducing Prevotella, Escherichia, Clostridium Sutterella and increase Bacteroides, Parabacteroides, Blautia, Enterobacter, Akkermansia, Escherichia-Shigella, Incertae sedis, Lachnospiraceae FCS020, Clostridium sensu stricto 1. 5. In Enteropatia, berberine enriched the relative abundance of Firmicutes and decreased Proteobacteria at the phylum level. Meanwhile, berberine increased the propotion of unclassified_f_Porphyromonadaceae, unclassified_f_Lachnospiraceae, Lactobacillus, unclassified_o_Clostridiales, Ruminococcus, Prevotella, Clostridium IV, and decreased Escherichia/Shigella at the genera level. 6. Berberine affect the development of Atherosclerosis by changing the amount of Verrucomicrobia, Akkermansia in Apoe (−/−) mice fed a high-fat diet in the intestine.
